3-Oxododecanoyl-[acp] (Homo sapiens): relations recorded in Recon X
The pairs below are inferred automatically from reactions and complexes. Any citations are for those, not for the pair itself.

3-Oxododecanoyl-[acp] is produced from (R)-3-Hydroxydodecanoyl-[acp] [PMID 4452359, 6137188, 7567999, 7834997, 8962082, 11750882]; carboxyacetyl-[acyl-carrier protein] [PMID 4452359, 6137188, 7567999, 7834997, 8962082, 11750882]; decanoyl-[acyl-carrier protein] [PMID 4452359, 6137188, 7567999, 7834997, 8962082, 11750882].
3-Oxododecanoyl-[acp] is used to produce (R)-3-Hydroxydodecanoyl-[acp] [PMID 4452359, 6137188, 7567999, 7834997, 8962082, 11750882]; carboxyacetyl-[acyl-carrier protein] [PMID 4452359, 6137188, 7567999, 7834997, 8962082, 11750882]; decanoyl-[acyl-carrier protein] [PMID 4452359, 6137188, 7567999, 7834997, 8962082, 11750882].
3-Oxododecanoyl-[acp] reacts with carbon dioxide [PMID 4452359, 6137188, 7567999, 7834997, 8962082, 11750882]; holo-[acyl-carrier protein] [PMID 4452359, 6137188, 7567999, 7834997, 8962082, 11750882].